Psmd2 (MGI:MGI:1096584)
GO-CAM causal activity model. Organism: Mus musculus.

Annotated activities:
- Psmd2 has protein binding; input Zfand2a; occurs in fibroblast [physical interaction: PMID 16973439]
- Psmd2 has protein binding; input Rfx4 [physical interaction: PMID 18218630]
- Psmd2 has protein binding; input Rabl2; occurs in testis [physical interaction: PMID 23055941]
Other statements:
- Psmd2 (part of proteasome complex (part of fibroblast)) [direct assay: PMID 16973439]
- Psmd2 (part of proteasome regulatory particle) [direct assay: PMID 20498273]